Protein: RALA (RAS like proto-oncogene A)
Organism: Homo sapiens
Source: PhosphoSitePlus regulatory sites
Protein type: G protein; G protein, monomeric; G protein, monomeric, Ras; Motility/polarity/chemotaxis
UniProt: P11233

Modified sites with a known effect (2):
- S183 phosphorylation: RARKMEDsKEKNGKK | function: enzymatic activity, induced | process: carcinogenesis, induced; cell growth, induced | PMID 17540176
- S194 phosphorylation: NGKKKRKsLAKRIRE | function: molecular association, regulation; ubiquitination; intracellular localization; enzymatic activity, induced | process: carcinogenesis, induced; exocytosis, induced; cell growth, induced; cytoskeletal reorganization; signaling pathway regulation; cell growth, altered | protein binding: RALBP1 (effect not reported) | note: recruitment of RCC2 to BCVs and the formation of the TRAF3?RCC2?RalA complex; localization to plasma membrane;  bacterial transcytosis and exocytosis in HBMECs | PMID 17540176; 19901077; 37733740
